MNXR111681: R08102

Reaction: Astaxanthin diester (MNXM10751) = all-trans-(3S,3'S)-astaxanthin (MNXM4475)
Not balanced or not checked.
Compounds:
- Astaxanthin diester (MNXM10751; chebi:80527), C42H50O6*2, charge 0, SMILES [*]C(=O)O[C@H]1CC(C)(C)C(/C=C/C(C)=C/C=C/C(C)=C/C=C/C=C(C)/C=C/C=C(C)/C=C/C2=C(C)C(=O)[C@@H](OC([*])=O)CC2(C)C)=C(C)C1=O
- all-trans-(3S,3'S)-astaxanthin (MNXM4475; chebi:40968), C40H52O4, charge 0, SMILES CC1=C(/C=C/C(C)=C/C=C/C(C)=C/C=C/C=C(C)/C=C/C=C(C)/C=C/C2=C(C)C(=O)[C@@H](O)CC2(C)C)C(C)(C)C[C@H](O)C1=O

The same reaction in each source database:
- KEGG R08102: Astaxanthin <=> Astaxanthin diester
- ModelSEED rxn07891 (R08102): Astaxanthin = Astaxanthin diester
